Adenosylcobalamin
Organism: Mus musculus

Receptors in cell-cell communication lists:
Amn (Protein amnionless): listed by MEBOCOST; metabolite transporter
Cubn (Cubilin): listed by MEBOCOST; metabolite transporter